lipid A disaccharide (P. putida) (cpd46992) in ModelSEED biochemistry

formula C56H103N2O20P, charge -2, mass 1155.405; SMILES CCCCCCCCC[C@@H](O)CC(=O)N[C@H]1[C@H](OC[C@H]2O[C@H](OP(=O)([O-])[O-])[C@H](NC(=O)C[C@H](O)CCCCCCCCC)[C@@H](OC(=O)C[C@H](O)CCCCCCC)[C@@H]2O)O[C@H](CO)[C@@H](O)[C@@H]1OC(=O)C[C@H](O)CCCCCCC; InChIKey AURQFYQUSYURMF-JJHJVXLJSA-L

MetaCyc CPD-22403

Formed in:
- UDP-2-N-[(3R)-3-hydroxydodecanoyl]-3-O-[(3R)-3-hydroxydecanoyl]-alpha-D-glucosamine + lipid X (P. putida) <=> UDP + H+ + lipid A disaccharide (P. putida) (rxn58951)
Consumed in:
- ATP + lipid A disaccharide (P. putida) <=> ADP + H+ + lipid IVA (P. putida) (rxn57119)